Regulator: ADSS1
Type: protein
Organism: Homo sapiens
Identifier: Q8N142
Protein name: Adenylosuccinate synthetase isozyme 1

Targets:
1. ADSS1 up-regulates Nucleotide_synthesis (phenotype) (indirect). PMID 10496970
2. ADSS1 up-regulates the quantity of GDP (small molecule) by chemical modification. PMID 10496970
3. ADSS1 up-regulates the quantity of N(6)-(1,2-dicarboxylatoethyl)-AMP(4-) (small molecule) by chemical modification. PMID 10496970
4. ADSS1 down-regulates the quantity of IMP (small molecule) by chemical modification. PMID 10496970
5. ADSS1 down-regulates the quantity of L-aspartate(1-) (small molecule) by chemical modification. PMID 10496970